multiple organisms: enzymatic reactions outside pathways, EC 4.99

Source: MetaCyc

Reactions:
- precorrin-2 + Co2+ => cobalt-precorrin-2 + 4 H+ (EC 4.99.1.3; RXN-8759)
   enzyme: precorrin-2 cobaltochelatase [Salmonella enterica], encoded by cbiK (STM2025)
